Senecionine (cpd03686) in ModelSEED biochemistry

formula C18H25NO5, charge 0, mass 335.0; SMILES C/C=C1/C[C@@H](C)[C@@](C)(O)C(=O)OCC2=CCN3CC[C@@H](OC1=O)[C@@H]23; InChIKey HKODIGSRFALUTA-JTLQZVBZSA-N

Synonyms: 12-hydroxy-11,16-dioxosenecionan-4-ium; senecionine cation

KEGG C06176; MetaCyc CPD-8986; ChEBI 77617

Formed in:
- 2 L-Isoleucine + Retronecine <=> Senecionine (rxn04557)
Consumed in:
- NADPH + O2 + H+ + Senecionine => H2O + NADP + Senecionine N-oxide (rxn05101, EC 1.14.13.101)